MNXR200843: reaction in the MetaNetX namespace

Reaction: a 5'-end phospho-ribonucleoside in mRNA (MNXM1091138) + a (N(7)-methyl 5'-triphosphoguanosine)-nucleoside (MNXM1133673) = a 5'-end (N(7)-methyl 5'-triphosphoguanosine)-ribonucleoside-ribonucleotide in mRNA (MNXM1563230) + H2O (WATER)
Not balanced or not checked.
Compounds:
- a 5'-end phospho-ribonucleoside in mRNA (MNXM1091138; rheaG:15692)
- a (N(7)-methyl 5'-triphosphoguanosine)-nucleoside (MNXM1133673; chebi:172877), C16H23N5O17P3*, charge -2, SMILES [*][C@@H]1O[C@H](COP(=O)([O-])OP(=O)([O-])OP(=O)([O-])OC[C@H]2O[C@@H](N3C=[N+](C)C4=C3N=C(N)NC4=O)[C@H](O)[C@@H]2O)[C@@H](O)[C@H]1O
- a 5'-end (N(7)-methyl 5'-triphosphoguanosine)-ribonucleoside-ribonucleotide in mRNA (MNXM1563230; rheaG:17313)
- H2O (WATER; mnx:WATER), H2O, charge 0, SMILES [H]O[H]

The same reaction in each source database:
- Rhea 66928: a 5'-end (N(7)-methyl 5'-triphosphoguanosine)-ribonucleoside-ribonucleotide in mRNA + H2O = a (N(7)-methyl 5'-triphosphoguanosine)-nucleoside + a 5'-end phospho-ribonucleoside in mRNA + H(+)
